L-2,4-diaminobutyrate transaminase
KEGG ortholog K15785
Symbol: doeD
EC: 2.6.1.76

Reactions catalysed
* L-Glutamate + L-Aspartate 4-semialdehyde <=> 2-Oxoglutarate + L-2,4-Diaminobutanoate (R06977)

Pathways
* Glycine, serine and threonine metabolism (map00260)
* Metabolic pathways (map01100)
* Microbial metabolism in diverse environments (map01120)

Modules
* Ectoine degradation, ectoine => aspartate (M00919)

Functional classification
* Enzymes > 2. Transferases > 2.6  Transferring nitrogenous groups > 2.6.1  Transaminases > 2.6.1.76  diaminobutyrate---2-oxoglutarate transaminase

Cross-references
* COG: COG0161
* GO: 0045303

References
* Schwibbert K et al. A blueprint of ectoine metabolism from the genome of the industrial producer Halomonas elongata DSM 2581 T. Environ Microbiol 13:1973-94 (2011) doi:10.1111/j.1462-2920.2010.02336.x
